Transcription factor: PHOX2A (paired like homeobox 2A)
Species: Homo sapiens
Database: CollecTRI
Content: signed transcription factor to target gene interactions collected from curated and text-mined resources

Activated targets (3):
- DBH (dopamine beta-hydroxylase): ExTRI, NTNU curated, TFactS, TRRUST; PMID 10037744, 10644760, 11034547, 11948255, 12609984, 14512028, 16280598, 21241805, 9341190, 9763470, 9798905
- RET (ret proto-oncogene): Pavlidis2021; PMID 16127999
- TLX2 (T cell leukemia homeobox 2): GEREDB, TRRUST; PMID 20044949

Targets with no sign in the literature, counted as activated by default (10):
- CDKN1B (cyclin dependent kinase inhibitor 1B): ExTRI, GEREDB; PMID 16982676, 19564421
- CHRNA3 (cholinergic receptor nicotinic alpha 3 subunit): ExTRI; PMID 17344216
- GATA2 (GATA binding protein 2): ExTRI; PMID 16280598
- HAND1 (heart and neural crest derivatives expressed 1): ExTRI; PMID 16280598
- NCAM1 (neural cell adhesion molecule 1): Pavlidis2021; PMID 7910552
- NRXN1 (neurexin 1): ExTRI; PMID 11578868
- PHOX2B (paired like homeobox 2B): ExTRI; PMID 16280598
- PRKACA (protein kinase cAMP-activated catalytic subunit alpha): ExTRI; PMID 9341190
- SLC6A2 (solute carrier family 6 member 2): ExTRI, TFactS; PMID 11923423, 21241805
- TH (tyrosine hydroxylase): ExTRI; PMID 8613746, 9798905
